A compound

## Properties
Formula: C11H11N3O7S
Exact mass: 329.0318
Mol weight: 329.2859

Name of this compound: NAc-DNP-Cys
KEGG compound C11605
Also called: N-Acetyl 2,4-dinitrophenyl cysteine; N-Acetyl-S-(2,4-dinitrophenyl)-L-cysteine

## Cross-references
CAS: 35897-25-7
PubChem: 13770
ChEBI: 7426
NIKKAJI: J668.680J
